A KEGG ortholog group

Pathways
* ATP-dependent chromatin remodeling (map03082)

Functional classification
* KEGG Orthology (KO) > Brite Hierarchies > Protein families: genetic information processing > Transcription machinery
* KEGG Orthology (KO) > Brite Hierarchies > Protein families: genetic information processing > Chromosome and associated proteins
* Transcription machinery > Eukaryotic type > RNA polymerase I system > Other transcription-related factors > NoRC (nucleolar remodeling complex)
* Chromosome and associated proteins > Eukaryotic type > Chromatin remodeling factors > CHRAC complex
* Chromosome and associated proteins > Eukaryotic type > Chromatin remodeling factors > RSF complex
* Chromosome and associated proteins > Eukaryotic type > Chromatin remodeling factors > WICH complex
* Chromosome and associated proteins > Eukaryotic type > Chromatin remodeling factors > B-WICH complex
* Chromosome and associated proteins > Eukaryotic type > Chromatin remodeling factors > NORC complex
* Chromosome and associated proteins > Eukaryotic type > Chromatin remodeling factors > BRF complex
* Chromosome and associated proteins > Eukaryotic type > Chromatin remodeling factors > NuRF complex (fruit fly)

This ortholog is SWI/SNF-related matrix-associated actin-dependent regulator of chromatin subfamily A member 5.
KEGG ortholog K11654
Symbol: SMARCA5, SNF2H, ISWI
EC: 5.6.2.-

Genes in model organisms
* Homo sapiens (human): SMARCA5
* Mus musculus (house mouse): Smarca5
* Drosophila melanogaster (fruit fly): Iswi
* Caenorhabditis elegans (nematode): isw-1
* Saccharomyces cerevisiae (budding yeast): ISW1, ISW2
* Arabidopsis thaliana (thale cress): CHR11, CHR17
* Rattus norvegicus (rat): Smarca5
* Danio rerio (zebrafish): smarca5
* Oryza sativa japonica (Japanese rice): ISW2-like, 4337825

References
* Cavellan E et al. The WSTF-SNF2h chromatin remodeling complex interacts with several nuclear proteins in transcription. J Biol Chem 281:16264-71 (2006) doi:10.1074/jbc.M600233200
